Possible Homo sapiens genes, matched automatically to the figure's text: CXCL16, MIF, CXCL11, CXCR6, CXCR4

Caption: Regulation of platelet activation by CXCR chemokine receptors. Different chemokine receptors like CXCR6, CXCR4 and CXCR7 induce GPCR signaling in platelets. The chemokines CXCL16, and CXCL12/SDF-1α activate the phosphatidylinositol 3-kinases (PI3K) pathway leading to the activation of protein kinase B (Akt) and calcium mobilization resulting in platelet activation. Simultaneously, AC is inhibited through Gαi downstream of CXCR4 ligation by CXCL12/SDF-1α. MIF binding to CXCR7 substantiates platelet survival through PI3K-Akt pathway and downregulates phosphatidyl serine (PS) exposure. This figure was created using images from Servier Medical Art Commons Attribution 3.0 Unported License. (http://smart.servier.com). Servier Medical Art by Servier is licensed under a Creative Commons Attribution 3.0 Unported License”.
Paper: Molecular Drivers of Platelet Activation: Unraveling Novel Targets for Anti-Thrombotic and Anti-Thrombo-Inflammatory Therapy. Madhumita Chatterjee, et al. Int J Mol Sci. 2020 Nov;21(21):7906. PMC7662962, Figure 2
Pathway figure: Platelet activation by CXCR chemokine receptors
